protopine
Homo sapiens, Comparative Toxicogenomics Database, MeSH C009093

Protopine results in increased expression of mRNA:
- CYP1A1, CYP1A2 (PMID 21419197)

Interactions in context:
- protopine inhibits the reaction [Epinephrine results in increased activity of ADRB2 protein] (PMID 30155694)
